A biochemical reaction

Equation:
ATP + GTP <=> AMP + Guanosine 3'-diphosphate 5'-triphosphate

Compounds:
* ATP (C00002, C10H16N5O13P3)
* AMP (C00020, C10H14N5O7P)
* GTP (C00044, C10H16N5O14P3)
* Guanosine 3'-diphosphate 5'-triphosphate (C04494, C10H18N5O20P5)

Substrate-product pairs:
* ATP / AMP (RC00002)
* GTP / Guanosine 3'-diphosphate 5'-triphosphate (RC00078)

Pathways:
* Purine metabolism (map00230)
* Metabolic pathways (map01100)

This reaction is ATP:GTP 3'-diphosphotransferase.
KEGG reaction R00429

Enzymes:
* GTP diphosphokinase (EC 2.7.6.5)

Orthologs:
* GTP pyrophosphokinase (relA, K00951): Arabidopsis RSH3, RSH2, CRSH, RSH1; E. coli relA
* GTP diphosphokinase / guanosine-3',5'-bis(diphosphate) 3'-diphosphatase (spoT, K01139): human HDDC3; E. coli spoT
* GTP pyrophosphokinase (K07816)

Cross-references:
* RHEA: 22091
